Automatic matches of the figure's words to Homo sapiens gene names (unchecked): SIAH2, CTNNB1, CDX2, RYK, VANGL2, RHO

Caption: Noncanonical Wnt signaling pathways. (A) Schematic representation of mediators involved in Wnt5a/Ror signaling pathways. Activation of ubiquitin ligase Shiah2 by Wnt5a represses Wnt/β-catenin. (B) Wnt/Ca2+signaling pathway. Wnt/Fz interaction may activate phosphodiesterase 6 (PDE6) causing Ca2+ to decrease cGMP. The release of Ca2+ induces NFAT, NFкB, and CREB translocation into the nucleus regulating the expression of genes. (C) Wnt/Planar cell polarity pathway. Van Gogh (Vangle2) forms a complex with prickle (Pk) responsible for antagonizing PCP pathway. Wnt/Fz/ Ror/Ryk/PTK7/Dvl complex also recruits Dishevelled associated activator of morphogenesis (Daam1) involve in actin cytoskeleton rearrangement
Paper: Environmental Exposure to Heavy Metals Contributes to Diseases Via Deregulated Wnt Signaling Pathways. Madiha Khalid, et al. Iran J Pharm Res. 2021 Spring;20(2):370-382. PMC8457726, F2
Pathway figure: Environmental Exposure to Heavy Metals Contributes to Diseases Via Deregulated Wnt Signaling Pathways
